Text mining of the figure suggests these Homo sapiens genes: RHEB, MTOR, RPTOR, AKT1S1, TSC1, TSC2, EIF4B, RPS6, GRB2, IRS1, PDK1, CCND1, CTNNB1, PTEN, PCK1, RICTOR, BAD, LPAR6, GNB5, BCL2L1, BCL2, EIF4E, MYC
Text mining of the figure suggests these Mus musculus genes: Rheb, Mtor, Rptor, Akt1s1, Tsc1, Tsc2, Eif4b, Rps6, ras, Grb2, Irs1, Pdk1, Ccnd1, Ctnnb1, Pten, Pck1, Rictor, Bad, Lpar6, Gnb5, Bcl2l1, Bcl2, Eif4e, Myc

Caption: The Akt/mTOR pathway represents a major axis of phosphorylation signal transduction in response to phagocytosis. Shown is a schematic representation of Akt and mTOR signal transduction pathways with proteins undergoing significant phosphorylation level changes under POS stimulation highlighted in pink. Phosphorylation change events were divided into two categories: decreased (Clusters 1 and 2; 14 phosphosites) and increased (Clusters 3, 4, and 0; 40 phosphosites). Phosphorylation events outlined in yellow were not detectable under control conditions.
Paper: Quantitative phosphoproteomics reveals involvement of multiple signaling pathways in early phagocytosis by the retinal pigmented epithelium. Cheng-Kang Chiang, et al. J Biol Chem. 2017 Dec 1;292(48):19826-19839. PMC5712622, F3
Pathway figure: Akt/mTOR pathway represents a major axis of phosphorylation signal transduction in response to phagocytosis
